MNXR118020: oligosaccharide transferase to O-glycosylate proteins

Reaction: tri-trans,hepta-cis-undecaprenyl diphosphate + H(+) + a 3-O-[beta-D-galactosyl-(1->4)-alpha-D-galactosyl-(1->3)-N,N'-diacetyl-beta-D-bacillosaminyl]-(Ser)-[protein] = a [protein]-L-serine + beta-D-galactosyl-(1->4)-alpha-D-galactosyl-(1->3)-N,N'-diacetyl-alpha-D-bacillosaminyl-diphospho-di-trans,octa-cis-undecaprenol
Mass and charge balanced.
Compounds:
- tri-trans,hepta-cis-undecaprenyl diphosphate (MNXM1107475; metacycM:CPD-12461), C55H89O7P2, charge -3, SMILES CC(C)=CCC/C(C)=C\CC/C(C)=C\CC/C(C)=C\CC/C(C)=C/CC/C(C)=C/CC/C(C)=C/CC/C(C)=C/CC/C(C)=C/CC/C(C)=C/CC/C(C)=C/COP(=O)([O-])OP(=O)([O-])[O-]
- H(+) (MNXM1; mnx:PROTON), H, charge 1, SMILES [H+]
- a 3-O-[beta-D-galactosyl-(1->4)-alpha-D-galactosyl-(1->3)-N,N'-diacetyl-beta-D-bacillosaminyl]-(Ser)-[protein] (MNXM97681; metacycM:Protein-trisaccharide-L-ser), C25H41N3O16*2, charge 0, SMILES [*]N[C@@H](CO[C@@H]1O[C@H](C)[C@@H](NC(C)=O)[C@H](O[C@H]2O[C@H](CO)[C@H](O[C@H]3O[C@H](CO)[C@H](O)[C@H](O)[C@H]3O)[C@H](O)[C@H]2O)[C@H]1NC(C)=O)C([*])=O
- a [protein]-L-serine (MNXM728742; metacycM:Protein-L-serines), C3H5NO2*2, charge 0, SMILES [*]N[C@@H](CO)C([*])=O
- beta-D-galactosyl-(1->4)-alpha-D-galactosyl-(1->3)-N,N'-diacetyl-alpha-D-bacillosaminyl-diphospho-di-trans,octa-cis-undecaprenol (MNXM97367; metacycM:CPD-14296), C77H126N2O21P2, charge -2, SMILES CC(=O)N[C@H]1[C@@H](OP(=O)([O-])OP(=O)([O-])OC/C=C(/C)CC/C=C(/C)CC/C=C(/C)CC/C=C(/C)CC/C=C(/C)CC/C=C(/C)CC/C=C(/C)CC/C=C(\C)CC/C=C(\C)CC/C=C(\C)CCC=C(C)C)O[C@H](C)[C@@H](NC(C)=O)[C@@H]1O[C@H]1O[C@H](CO)[C@H](O[C@H]2O[C@H](CO)[C@H](O)[C@H](O)[C@H]2O)[C@H](O)[C@H]1O
EC numbers: 2.4.1

The same reaction in each source database:
- MetaCyc RXN-13317 (oligosaccharide transferase to O-glycosylate proteins): beta-D-galactosyl-(1->4)-alpha-D-galactosyl-(1->3)-N,N'-diacetyl-alpha-D-bacillosaminyl-diphospho-di-trans,octa-cis-undecaprenol + a [protein]-L-serine => a 3-O-[beta-D-galactosyl-(1->4)-alpha-D-galactosyl-(1->3)-N,N'-diacetyl-beta-D-bacillosaminyl]-(Ser)-[protein] + tri-trans,hepta-cis-undecaprenyl diphosphate + H+
